Glucose 1,6-bisphosphate synthase (Phosphoribomutase, PRM15, UniProt Q03262)

Organism: Saccharomyces cerevisiae S288C
EC: 5.4.2.7

Function:
Major phosphoribomutase that converts ribose 1-phosphate to ribose 5-phosphate. Involved in ribose salvage via the pentose phosphate pathway.

Reactions catalysed:
Glucose 1-phosphate + Glyceric acid 1,3-biphosphate => α-D-Glucose 1,6-bisphosphate + 3-Phosphoglyceric acid